Pathway figure: Effect of radiation therapy (RT) on MDSCs
Paper: Targeting Myeloid-Derived Suppressor Cells in Cancer Immunotherapy. Yufei Wang, et al. Cancers (Basel). 2020 Sep;12(9):2626. PMC7564060, Figure 5

Caption: Effect of radiation therapy (RT) on MDSCs. Treatment with conventional fractionated radiotherapy (CFRT) promotes the secretion of tumor cytokines and chemokines in response to activation of the STING signaling pathway and DNA damage. These secreted factors bind to the receptors on the membrane of MDSCs, which increases the number of MDSCs migrating to the TME, upregulates the expression of PD-L1 on MDSCs, and strengthens the ability to suppress T cells. Ablative hypofractionated radiotherapy (ABHRT) reduces the recruitment of MDSCs by destroying the hypoxic environment in the TME and induces tumor apoptosis, leading to reactivation of the antitumor response. CCL, CC chemokine ligand; STING, stimulator of interferon genes; VEGF, vascular endothelial growth factor.
